Pathway: lipid IV(A) biosynthesis
Organism: Xanthomonas oryzae pv. oryzae (strain MAFF 311018)

Class: Glycolipid biosynthesis

Sub-pathway: lipid IV(A) from (3R)-3-hydroxytetradecanoyl-[acyl-carrier-protein] and UDP-N-acetyl-alpha-D-glucosamine
Step 1 of 6: Acyl-[acyl-carrier-protein]--UDP-N-acetylglucosamine O-acyltransferase, gene lpxA (XOO1855), UniProt Q2P4B7, EC 2.3.1.129
  a (3R)-hydroxyacyl-[ACP] + UDP-N-acetyl-alpha-D-glucosamine = a UDP-3-O-[(3R)-3-hydroxyacyl]-N-acetyl-alpha-D-glucosamine + holo-[ACP] [RHEA:67812]
  Location: Cytoplasm
  Function: Involved in the biosynthesis of lipid A, a phosphorylated glycolipid that anchors the lipopolysaccharide to the outer membrane of the cell.
  Evidence for the pathway: by sequence model
Step 2 of 6: UDP-3-O-acyl-N-acetylglucosamine deacetylase, gene lpxC (XOO3598), UniProt Q2NZC4, EC 3.5.1.108
  a UDP-3-O-[(3R)-3-hydroxyacyl]-N-acetyl-alpha-D-glucosamine + H2O = a UDP-3-O-[(3R)-3-hydroxyacyl]-alpha-D-glucosamine + acetate [RHEA:67816]
  Cofactors: Zn(2+)
  Evidence for the pathway: by sequence model
Step 4 of 6: UDP-2,3-diacylglucosamine hydrolase, gene lpxH (XOO3469), UniProt Q2NZQ3, EC 3.6.1.54
  UDP-2-N,3-O-bis[(3R)-3-hydroxytetradecanoyl]-alpha-D-glucosamine + H2O = 2-N,3-O-bis[(3R)-3-hydroxytetradecanoyl]-alpha-D-glucosaminyl 1-phosphate + UMP + 2 H(+) [RHEA:25213]
  Cofactors: Mn(2+)
  Location: Cell inner membrane; Peripheral membrane protein; Cytoplasmic side
  Evidence for the pathway: by sequence model
Step 6 of 6: Tetraacyldisaccharide 4'-kinase, gene lpxK (XOO2174), UniProt Q2P3E8, EC 2.7.1.130
  a lipid A disaccharide + ATP = a lipid IVA + ADP + H(+) [RHEA:67840]
  Function: Transfers the gamma-phosphate of ATP to the 4'-position of a tetraacyldisaccharide 1-phosphate intermediate (termed DS-1-P) to form tetraacyldisaccharide 1,4'-bis-phosphate (lipid IVA).
  Evidence for the pathway: by sequence model
